C5x-C8y:*-*:C2x+C2x+O5x-C8x+C8x+O1a; C5x-C8y:*-*:C2y+C2y+O5x-C8y+C8y+O1a
KEGG reaction class RC03353 (atom-type changes at the reaction centre, the different atoms and the matched atoms)

Substrate-product pairs:
2,6-Dichlorohydroquinone / 2,6-Dichloro-p-benzoquinone

Reactions:
2,6-Dichloro-p-benzoquinone + NADH + H+ <=> 2,6-Dichlorohydroquinone + NAD+ (R11091)

Pathways:
Chlorocyclohexane and chlorobenzene degradation (rn00361)
Microbial metabolism in diverse environments (rn01120)
